H2AB2
Organism: Homo sapiens
Identifier: P0C5Z0
Protein name: Histone H2A-Bbd type 2/3

Regulation collected from pathway and interaction resources:
SLBP (Histone RNA hairpin-binding protein) activates H2AB2 [SIGNOR; PMID 19155325]

Intercellular roles and location: intracellular